One subsystem of iHN637, a genome-scale metabolic model of Clostridium ljungdahlii DSM 13528: 16 reactions and 16 genes.

- D-Glycerate 2-phosphate ⇌ H2O + Phosphoenolpyruvate in the cytosol. Enolase (EC 4.2.1.11), encoded by eno [CLJU_RS19255]. Rhea 10166, 10165; KEGG R00658; MetaNetX MNXR97932.
- ADP + H+ + Phosphoenolpyruvate → ATP + Pyruvate in the cytosol. Pyruvate kinase (EC 2.7.1.40), encoded by CLJU_RS01595. Rhea 18160, 18159; KEGG R00200; MetaNetX MNXR103371.
- ATP + Phosphate + Pyruvate → AMP + H+ + Phosphoenolpyruvate + Diphosphate in the cytosol. Pyruvate,phosphate dikinase. (EC 2.7.9.1), encoded by CLJU_RS04010. Rhea 10758, 10756; KEGG R00206; MetaNetX MNXR103107.
- ATP + D-Fructose 1-phosphate → ADP + D-Fructose 1,6-bisphosphate + H+ in the cytosol. Fructose-1-phosphate kinase (EC 2.7.1.56), encoded by CLJU_RS10115. Rhea 14216, 14213; MetaNetX MNXR99652.
- D-Fructose 1,6-bisphosphate ⇌ Dihydroxyacetone phosphate + Glyceraldehyde 3-phosphate in the cytosol. Fructose-bisphosphate aldolase (EC 4.1.2.13), encoded by CLJU_RS01375. Rhea 14729, 14732; KEGG R01068; MetaNetX MNXR99459.
- Dihydroxyacetone phosphate ⇌ Glyceraldehyde 3-phosphate in the cytosol. Triose-phosphate isomerase (EC 5.3.1.1), encoded by CLJU_RS19265. Rhea 18587, 18588; KEGG R01015; MetaNetX MNXR104918.
- Glyceraldehyde 3-phosphate + NAD+ + Phosphate ⇌ 3-Phospho-D-glyceroyl phosphate + H+ + NADH in the cytosol. Glyceraldehyde-3-phosphate dehydrogenase (EC 1.2.1.12, 1.2.1.59), encoded by CLJU_RS19275 or CLJU_RS06580. Rhea 10303, 10300; KEGG R01061; MetaNetX MNXR100040.
- 3-Phospho-D-glycerate + ATP ⇌ 3-Phospho-D-glyceroyl phosphate + ADP in the cytosol. Phosphoglycerate kinase (EC 2.7.2.3), encoded by pgk [CLJU_RS19270]. Rhea 14801, 14804; KEGG R01512; MetaNetX MNXR102538.
- D-Fructose 1,6-bisphosphate + H2O → D-Fructose 6-phosphate + Phosphate in the cytosol. Fructose-bisphosphatase (EC 3.1.3.11), encoded by CLJU_RS14330. Rhea 11067, 11065; MetaNetX MNXR99465.
- D-Glucose 6-phosphate ⇌ D-Fructose 6-phosphate in the cytosol. Glucose-6-phosphate isomerase (EC 5.3.1.9), encoded by CLJU_RS18285. MetaNetX MNXR102535.
- ATP + D-Fructose 6-phosphate → ADP + D-Fructose 1,6-bisphosphate + H+ in the cytosol. Phosphofructokinase (EC 2.7.1.11), encoded by CLJU_RS01590 or CLJU_RS12705. Rhea 16111, 16109; MetaNetX MNXR102507.
- ATP + D-Glucose → ADP + D-Glucose 6-phosphate + H+ in the cytosol. Hexokinase (D-glucose:ATP) (EC 2.7.1.1, 2.7.1.2), encoded by CLJU_RS10220. Rhea 17827, 17828; KEGG R00299; MetaNetX MNXR100612.
- ATP + D-Tagatose 6-phosphate → ADP + H+ + D-Tagatose 1,6-biphosphate in the cytosol. Phosphofructokinase (EC 2.7.1.11, 2.7.1.144, 2.7.1.56), encoded by CLJU_RS01590 or CLJU_RS12705. Rhea 12420, 12421; KEGG R03236; MetaNetX MNXR102509.
- ATP + Sedoheptulose 7-phosphate → ADP + H+ + Sedoheptulose 1,7-bisphosphate in the cytosol. Phosphofructokinase (s7p) (EC 2.7.1.11), encoded by CLJU_RS01590 or CLJU_RS12705. Rhea 31445, 31446; KEGG R01843; MetaNetX MNXR102510.
- D-Glycerate 2-phosphate ⇌ 3-Phospho-D-glycerate in the cytosol. Phosphoglycerate mutase (EC 5.4.2.1, 5.4.2.11, 5.4.2.12), encoded by CLJU_RS19260. Rhea 15902, 15903; KEGG R01518; MetaNetX MNXR102547.
- ATP + Oxaloacetate → ADP + CO2 + Phosphoenolpyruvate in the cytosol. Phosphoenolpyruvate carboxykinase (EC 4.1.1.49), encoded by CLJU_RS03050. Rhea 18620, 18618; KEGG R00341; MetaNetX MNXR103099.

Genes: eno, CLJU_RS01375, CLJU_RS14330, CLJU_RS10115, CLJU_RS19275, CLJU_RS06580, CLJU_RS10220, CLJU_RS01595, CLJU_RS18285, CLJU_RS01590, CLJU_RS12705, pgk, CLJU_RS19260, CLJU_RS19265, CLJU_RS03050, CLJU_RS04010

Subsystem: Glycolysis